Regulon: SAM_alpha regulon
Species: Hyphomonas neptunium ATCC 15444
Database: RegPrecise 3
Biological process: Methionine biosynthesis
Effector: S-adenosylmethionine
Regulator family: RF00521
Regulog: SAM_alpha - Rhodobacterales
Regulator type: RNA regulatory element
Size: 1 genes in 1 operons
Method: comparative genomics reconstruction; positions are relative to the first gene's start codon

Regulated operons:
- metA. Element: AATCCTCGTCCGTGG... at -162 (score 82.3). Genes: metA (HNE_3283): Homoserine O-succinyltransferase (EC 2.3.1.46).
